Pathway figure: Metabostemness: Metaboloepigenetic reprogramming of cancer stem-cell functions
Paper: Metabostemness: Metaboloepigenetic reprogramming of cancer stem-cell functions. Javier A. Menendez, et al. Oncoscience. 2014;1(12):803-806. PMC4303888, Figure 1

Caption: A. A highly active crosstalk process between certain metabotypic features, elite metabolites (e.g., oncometabolites), and epigenetics could allow the causal integration of the metabolism with genetic programs to generate CSC functions via pathological nuclear reprogramming [, ]. The acquisition of stemness in cancer tissues might not only be hard-wired by the mutational landscape but also by the pivotal regulatory role of the cellular metabotype. This relationship, in turn, can remove, diminish, or modify the nature of the molecular barriers present in Waddington's epigenetic landscapes, thus allowing cells to more easily (re-)enter into CSC cellular macrostates. In this metabostemness framework, even modest changes in the “protected” versus “permissive” nature of the cellular metabotype are expected to produce a considerable change in the global kinetic efficiency of the CSC reprogramming process. The cellular metabotype can be described by means of variability criteria, such as the presence or absence of particular metabolites (e.g., oncometabolites such as 2HG), the concentration levels of certain metabolites, the relative levels or ratios between specific metabolites, metabolic profiles or even spatio-temporal flux distributions of metabolites (e.g., N-acetylglucosamine [GlcNAc] for histone GlcNAcylation, the NAD+/NADH ratio for sirtuin histone deacetylase activities, acetyl-CoA as a donor for histone acetylation, alpha-ketoglutarate as a cofactor for histone and DNA demethylation reactions, S-adenosylmethionine [SAM] as a donor for DNA methylation, or ATP/AMP-regulated chromatin translocation of AMPK for histone phosphorylation). B. The cellular metabotype may act as “starter dough” that renders any type of cell-of-origin susceptible to the epigenetic rewiring required for the acquisition of refractoriness to differentiation []. This modification can significantly alter the efficiency and speed of CSC reprogramming in cancers with (top) and without (bottom) a stem cell origin by lowering the barriers of the epigenetic landscape and increasing the size of the basins of attraction, which are necessarily located in the developmentally immature, stem-like regions of the “higher mountains” of the landscape. From a therapeutic perspective, small perturbations in a particular metabolic pathway or metabolite might have drastic consequences on the formation, maintenance, and evolution of CSC cellular states. Indeed, the unexpected applications for biguanides in oncology might closely relate to their metabolic effects during the induction of CSCs [-]. (OGT: O-linked N-acetylglucosamine transferase; SIRT1/6: NAD+-dependent SIRTUIN histone deacetylases (HDACs); HAT: Histone acetyltransferases; JHDM/TET: Jumonji-C domain containing histone demethylases (HDMs)/Ten-eleven translocation (Tet) methylcytosine dioxygenases; HMT/DNMT: Histone methyltransferase/DNA methyltransferases)
